Pathway figure: Proposed model for miR-542-3p-mediated suppression of osteoblast proliferation and differentiation
Paper: miR-542-3p suppresses osteoblast cell proliferation and differentiation, targets BMP-7 signaling and inhibits bone formation. J Kureel, et al. Cell Death Dis. 2014 Feb;5(2):e1050. PMC3944264, F6
Automatic matches of the figure's words to Homo sapiens gene names (unchecked): BMP7, SMAD5, SMAD1, RUNX2
Automatic matches of the figure's words to Mus musculus gene names (unchecked): Bmp7, Smad5, Smad1, Smad4, Runx2

Caption: A proposed model for miR-542-3p-mediated suppression of osteoblast proliferation and differentiation. miR-542-3p suppresses BMP-7 translation, thereby decreasing the phosphorylation of Akt and survivin which leads to caspase-3 activation and increased osteoblast apoptosis. It also decreases osteoblast differentiation by smad-dependent pathway thereby suppressing the expression of master transcription factors like Runx-2 and OSX and inhibiting bone formation
